AOS1 (SGD:S000006384)
GO-CAM causal activity model. Organism: Saccharomyces cerevisiae S288C.

Annotated activities:
- AOS1 acts in protein sumoylation [direct assay: PMID 9312010]
Other statements:
- AOS1 (contributes to SUMO activating enzyme activity (input SMT3)) [direct assay: PMID 9312010]
- AOS1 (located in cytosol) [direct assay: PMID 22932476]
- AOS1 (located in nucleus) [high throughput direct assay: PMID 14562095]
- AOS1 (part of SUMO activating enzyme complex) [physical interaction: PMID 9312010]